PEAK3 (PEAK family member 3)
Homo sapiens, PhosphoSitePlus regulatory sites

UniProt: Q6ZS72

Modified sites with a known effect (1):
- Y24 phosphorylation: TWSTQPTySNLGQIR | function: molecular association, regulation | process: carcinogenesis, induced; cell motility, induced; cell growth, induced; signaling pathway regulation | protein binding: GRB2 (induced); CDK6 (induced) | note: regulates cell invasion through the PEAK3/Grb2/ASAP1 signaling axis | PMID 35192416
